Beta-cypermethrin: biotransformation pathway (enviPath, EAWAG-SOIL)

The fate and behaviour of beta-cypermethrin in soil has been investigated in laboratory studies using 14C-benzyl and 14C-cyclopropyl beta-cypermethrin. The route and rate of degradation of beta-cypermethrin was investigated in four aerobic soils (loamy sand, sandy loam, clay and silt loam) at 50% Maximum Water Holding Capacity and 20oC. The pH of the four soils used ranged from 5.4 to 7.2 when measured in CaCl2 which is acceptable as the rate of degradation is not expected to be pH dependent (on the basis of no pH dependence in the 4 soils tested). The stereoisomeric test substance [14C]beta-cypermethrin consisted of approximately 40% cis-isomers and 60% trans-isomers. Over the study period the trans isomers degraded more rapidly than the cis isomers so that by the end of the study the ratio of cis:trans isomers had reached approximately 1:1. Beta-cypermethrin degraded in aerobic soil via the formation of the two major metabolites, PBA (3-Phenoxybenzoic acid) (max. 17.1% AR) and CPA (cyclopropanecarboxylic acid) (max. 27.5% AR), bound residues (max. 34.0% AR) and 14CO2 (max. 45.1% AR). Negligible organic volatile radioactivity was formed in the soils tested.